Organism: Homo sapiens

Regulation collected from pathway and interaction resources:
MAX (Protein max) inhibits [this gene product] [Lit-BM-17, Wang; PMID 20195357]
NFE2L2 (Nuclear factor erythroid 2-related factor 2) acts on [this gene product] [SPIKE; PMID 10913165]
Signalling regulators without a cited paper, each inhibits [this gene product]: MYC [Wang]
MYC (Myc proto-oncogene protein) represses transcription of [this gene product] [ExTRI, GEREDB, GOA; PMID 12110671, 9924025]
AR (Androgen receptor) regulates transcription of [this gene product] [HTRIdb; PMID 20610535]
ATF1 (Cyclic AMP-dependent transcription factor ATF-1) activates (majority of sources) or inhibits [this gene product] [SIGNOR, TRRUST, DoRothEA confidence D; PMID 17565989]
Binding partners, no direction known: BAG4 [HuRI, IntAct; PMID 32296183]; BRD7 [HPRD, SPIKE; PMID 16169070]; CRMP1 [HPRD, SPIKE; PMID 16169070]; DAXX [HINT, IntAct, Lit-BM-17; PMID 21573799, 21988832]; ELL3 [HPRD, SPIKE; PMID 16169070]; [this gene product] [HINT, HPRD, IntAct; PMID 18991401, 1992356, 27617514, 27885765, 27934076, 28590729, 29359486, 30351078, 30770832, 30850661, 31497803, 32758492, 32972136, 33087927, 33124805, 33139928, 34284876, 34907237, 35017666, 35938521, 36322417, 36450447, 36504125, 36586403, 37529673, 37870198, 37918761, 38059469, 11591653, 25416956, 31515488]; FTL [HINT, HPRD, IntAct, SPIKE; PMID 25910212, 33961781, 11591653, 16169070, 16189514, 21516116, 25416956, 31515488]; FXR2 [HPRD, IntAct, SPIKE; PMID 16189514, 21653829, 31515488, 16713569]; GOLM1 [HPRD, SPIKE; PMID 16169070]; NCOA4 [HINT, IntAct, KEGG; PMID 26436293, 33961781, 35271311, 25327288]; PACSIN1 [SPIKE; PMID 20936779]; TFRC [DIP, HINT; PMID 20133674, 30850661]; TOLLIP [SPIKE; PMID 20936779]; TSC1 [HINT, InnateDB, IntAct, SPIKE; PMID 17355907, 21653829]; UBR1 [HPRD, SPIKE; PMID 16169070]

Intercellular roles and location: ecm, extracellular, intracellular

Target: FTH1
Identifier: P02794
Protein name: Ferritin heavy chain